MNXR142709: CDPdiacylglycerol serine O phosphatidyltransferase

Reaction: 100 CMP + Phosphatidylserine B subtilis = CDPdiacylglycerol B subtilis + 100 L-serine
Not balanced or not checked.

The same reaction in each source database:
- BiGG CDPDSP_BS (CDPdiacylglycerol serine O phosphatidyltransferase): CMP C9H12N3O8P + H+ + 0.01 Phosphatidylserine  B subtilis  C3736H7172N100O1000P100 = L-Serine + 0.01 CDPdiacylglycerol  B subtilis  C4336H7772N300O1500P200
